# (3S)-2,3-epoxy-2,3-dihydrosqualene mutase (cyclizing, glutinol-forming)
KEGG reaction R09909

Equation
(S)-2,3-Epoxysqualene <=> Glutinol

Compounds
- (S)-2,3-Epoxysqualene (C01054, C30H50O)
- Glutinol (C20188, C30H50O)

Substrate-product pairs
- (S)-2,3-Epoxysqualene / Glutinol (RC02714)

Enzymes
- glutinol synthase (EC 5.4.99.49)

Cross-references
- RHEA: 31862
